Compound: dTDP-3-O-methyl-beta-L-rhamnose
KEGG compound C21350

Properties:
  Formula: C17H28N2O15P2
  Exact mass: 562.0965
  Mol weight: 562.36

Reactions:
  dTDP-3-O-methyl-beta-L-rhamnose + Calicheamicin alpha1(I) <=> dTDP + Calicheamicin gamma(1)I (R11422, EC 2.4.1.-)
  dTDP-3-O-methyl-beta-L-rhamnose + Calicheamicin PsAg <=> dTDP + Calicheamicin alpha3(I) (R11423, EC 2.4.1.-)
  S-Adenosyl-L-methionine + dTDP-L-rhamnose <=> S-Adenosyl-L-homocysteine + dTDP-3-O-methyl-beta-L-rhamnose (R11469, EC 2.1.1.-)

Pathways:
  Polyketide sugar unit biosynthesis (map00523)
  Biosynthesis of enediyne antibiotics (map01059)
  Biosynthesis of secondary metabolites (map01110)

Classification:
  Nucleotide sugars [br08020.html] > Monosaccharides vs nucleotides

Cross-references:
  PubChem: 319902589
